put
Organism: Drosophila melanogaster
Protein name: Receptor protein serine/threonine kinase put

Ligands in cell-cell communication lists:
- Actbeta (Inhibin beta chain): listed by FlyPhoneDB, FlyPhoneDB2; TGF beta signaling pathway; high rank; annotation
- daw (Protein dawdle): listed by FlyPhoneDB, FlyPhoneDB2; TGF beta signaling pathway; high rank; annotation
- dpp (Protein decapentaplegic): listed by FlyPhoneDB, FlyPhoneDB2; TGF beta signaling pathway; high rank; annotation
- gbb (Protein 60A): listed by FlyPhoneDB, FlyPhoneDB2; TGF beta signaling pathway; high rank; annotation
- mav: listed by FlyPhoneDB, FlyPhoneDB2; TGF beta signaling pathway; high rank; annotation
- myo: listed by FlyPhoneDB, FlyPhoneDB2; TGF beta signaling pathway; high rank; annotation
- scw (Protein screw): listed by FlyPhoneDB, FlyPhoneDB2; TGF beta signaling pathway; high rank; annotation
- Ag5r: listed by FlyPhoneDB2; other; moderate rank; prediction
- Ag5r2: listed by FlyPhoneDB2; other; moderate rank; prediction
- BthD (Selenoprotein BthD): listed by FlyPhoneDB2; other; low rank; prediction
- CG4267: listed by FlyPhoneDB2; other; low rank; prediction
- CG42780: listed by FlyPhoneDB2; other; moderate rank; prediction
- Drs (Drosomycin): listed by FlyPhoneDB2; other; low rank; prediction
- Ilp3 (Insulin-like peptide 3): listed by FlyPhoneDB2; other; moderate rank; prediction
- Ilp5 (Insulin-like peptide 5): listed by FlyPhoneDB2; other; moderate rank; prediction
- Meltrin: listed by FlyPhoneDB2; other; moderate rank; prediction